alachlor
organism not stated, Comparative Toxicogenomics Database, MeSH C000188

Alachlor affects the expression of:
- PLAUR, SERPINE1 (PMID 21788198)

Alachlor results in decreased expression of:
- CCL2 (PMID 21788198)

Interactions in context:
- CYP3A4 protein results in decreased alkylation of alachlor (PMID 17207564)
